Vmn1r75 (MGI:MGI:2159645)
GO-CAM causal activity model. Organism: Mus musculus.

Annotated activities:
- Vmn1r75 acts causally upstream of or within response to pheromone [PMID 11802169]
- Vmn1r75 has pheromone binding [PMID 11802169]
- Vmn1r75 has pheromone receptor activity [PMID 11802169]
Other statements:
- Vmn1r75 (located in plasma membrane) [PMID 11802169]